A KEGG ortholog group

Functional classification
KEGG Orthology (KO) > Brite Hierarchies > Protein families: metabolism > Protein kinases
Protein kinases > Serine/threonine kinases: Other > NRBP family

The ortholog described above: nuclear receptor-binding protein
KEGG ortholog K08875
Symbol: NRBP

Genes in model organisms
Homo sapiens (human): NRBP1, NRBP2
Mus musculus (house mouse): Nrbp1, Nrbp2
Drosophila melanogaster (fruit fly): Madm
Caenorhabditis elegans (nematode): hpo-11
Rattus norvegicus (rat): Nrbp1, Nrbp2
Danio rerio (zebrafish): nrbp2b, nrbp2a, nrbp1

References
De Langhe S et al. Interaction of the small GTPase Rac3 with NRBP, a protein with a kinase-homology domain. Int J Mol Med 9:451-9 (2002) doi:10.3892/ijmm.9.5.451
